Curated chemical-gene interactions, Comparative Toxicogenomics Database
Organism: Danio rerio

Interactions in context:
- the compound inhibits the reaction [Benzo(a)pyrene results in increased activity of AHR protein] (PMID 34597721)

Effects on cell and tissue processes:
- the compound inhibits the reaction [[Benzo(a)pyrene affects reactive oxygen species metabolic process] which results in increased abundance of Reactive Oxygen Species], in Embryo, Nonmammalian, Heart (PMID 34597721)

Compound: rhapontigenin (MeSH C431126)
